Regulon: AdcR regulon
Organism: Streptococcus gordonii str. Challis substr. CH1
Source: RegPrecise 3
Regulator type: Transcription factor
Regulation mode: repressor
Size: 6 genes in 2 operons
Method: comparative genomics reconstruction; positions are relative to the first gene's start codon
Biological process: Zinc homeostasis
Effector: Zinc ion, (Zn2+)
Regulator family: MarR
Regulator locus tag: SGO_1939
Regulog: AdcR - Streptococcaceae

Regulated operons:
- adcR-adcC-adcB-adcA. Site: CATTAACTGGTTAAGT at -35 (score 5.2). Genes: adcR (SGO_1939): Zinc homeostasis trancsriptional regulator AdcR, MarR family; adcC (SGO_1938): Zinc ABC transporter, ATP-binding protein; adcB (SGO_1937): Zinc ABC transporter, permease protein; adcA (SGO_1936): Zinc ABC transporter, substrate-binding protein.
- lmb2-phtD2. Site: AATAAACCAGTTAAGA at -98 (score 5.2). Genes: lmb2 (SGO_1314): Laminin-binding surface lipoprotein; phtD2 (SGO_1313): Histidine triad protein.
